The unfolded protein response
The unfolded protein response in neurodegenerative diseases: a neuropathological perspective. Wiep Scheper, et al. Acta Neuropathol. 2015;130(3):315-331. PMC4541706, F1

The unfolded protein response. The unfolded protein response consists of three independent signaling pathways that work in parallel and are activated upon accumulation of unfolded proteins inside the ER. Each signaling pathway is defined by the different ER-resident transmembrane proteins that act as ER stress sensors: RNA-activated protein kinase R (PKR)-like ER kinase (PERK), activating transcription factor 6 (ATF6) and inositol requiring enzyme 1 (IRE1). Activation of the UPR leads to an overall translational block and specific activation of ER stress responsive genes, which will increase the protein folding capacity and decrease the protein folding load in the ER. See text for further details

Automatic matches of the figure's words to Homo sapiens gene names (unchecked): ATF6, XBP1, EIF2A, ATF4
Automatic matches of the figure's words to Mus musculus gene names (unchecked): Atf6, Xbp1, Eif2a, Atf4
